MEP1 (SGD:S000003353)
Organism: Saccharomyces cerevisiae S288C
Type: Gene Ontology causal activity model

Annotated activities:
- MEP1 has ammonium channel activity [PMID 9234685]
- MEP1 acts in nitrogen utilization [PMID 9234685]
- MEP1 acts in ammonium transmembrane transport [PMID 9234685]
Other statements:
- MEP1 (located in endoplasmic reticulum) [PMID 26928762]
- MEP1 (located in plasma membrane) [PMID 26172854]